Curated chemical-gene interactions, Comparative Toxicogenomics Database
Organism: Mus musculus

The compound results in decreased activity of protein:
- Alox5 (PMID 7990266)

Compound: phenidone (MeSH C015429)
